MNXR164373: reaction in the MetaNetX namespace

Reaction: dihydrotoxoflavin + O2 = CO2 + 1-[(6E)-5-hydroxy-1-methyl-1,6-dihydro-1,2,4-triazin-6-ylidene]-3-methylurea
Mass and charge balanced.
Compounds:
- dihydrotoxoflavin (MNXM1100867; metacycM:CPD-21060), C7H9N5O2, charge 0, SMILES CN1N=CNC2=C1NC(=O)N(C)C2=O
- O2 (MNXM735438; chebi:15379), O2, charge 0, SMILES O=O
- CO2 (MNXM13; chebi:16526), CO2, charge 0, SMILES O=C=O
- 1-[(6E)-5-hydroxy-1-methyl-1,6-dihydro-1,2,4-triazin-6-ylidene]-3-methylurea (MNXM818925; metacycM:CPD-21061), C6H9N5O2, charge 0, SMILES CNC(=O)/N=C1\C(O)=NC=NN1C
EC numbers: 1.13.12.M3

The same reaction in each source database:
- MetaCyc RXN-19528: dihydrotoxoflavin + dioxygen => 1-[(6E)-5-hydroxy-1-methyl-1,6-dihydro-1,2,4-triazin-6-ylidene]-3-methylurea + CO2
- ModelSEED rxn48349: O2 + dihydrotoxoflavin = CO2 + H+ + 1-[(6E)-5-hydroxy-1-methyl-1,6-dihydro-1,2,4-triazin-6-ylidene]-3-methylurea
